DAOA-AS1 (Homo sapiens): relations recorded in Comparative Toxicogenomics Database
Gene-to-gene relations here were derived automatically, often by joining two papers through a shared chemical. They need not mean that one gene acts on the other.

DAOA-AS1 is affected by CGP 52608 [PMID 28238834]; aflatoxin B1 [PMID 30157460]; benzo[a]pyrene [PMID 30157460]; benzo[e]pyrene [PMID 30157460]; methapyrilene [PMID 30157460].
DAOA-AS1 is in a complex with RORA.